Pathway figure: Relative P450 involvement in N-dealkylation pathways of terbinafine
Paper: Comprehensive Kinetic and Modeling Analyses Revealed CYP2C9 and 3A4 Determine Terbinafine Metabolic Clearance and Bioactivation. Dustyn A. Barnette, et al. Biochem Pharmacol. ;170:113661-113661. PMC6905088, F8
Candidate Homo sapiens genes, from OCR of the figure and alias matching: CYP2C9, CYP1A2, CYP2C19, CYP2D6, CYP2C8, CYP2B6

Caption: P450 isozymes contributing to reaction steps of each terbinafine N-dealkylation pathway have been identified and scaled based on reaction efficiency and relative abundance in human liver microsomes to model contributions in adult human liver conditions. Higher contributions for individual isozymes relative to others are indicated by larger font size and boldness for reactions in Pathway 1 (red), Pathway 2 (blue), and Pathway 3 (green).
